Candidate Homo sapiens genes, from OCR of the figure and alias matching: EPOR, EPO, JAK2

Caption: Neuroprotective signaling pathways employed by Erythropoietin. During a hypoxic event, HIF-1a stabilization is promoted, which in turn activates hypoxia-sensitive genes (including EPO) inducing transcription of endogenous EPO. Endogenous and exogenous EPO are capable of binding the extracellular EPO receptor (EPOR), causing its homodimerization. Once EPO has coupled with EPOR, JAK2 is phosphorylated leading to several downstream signaling pathways including Ras-mitogen activated protein kinase (MAPK), phosphatidylinositol-3-kinase/protein kinase B (PI3K/AKT) and the transcription factor signal transducers and activators of transcription-5 (STAT-5). PI3-K activation leads to AKT phosphorylation which may inhibit GSK3 and subsequent caspase formation. Moreover, AKT inhibits p53 activity through mdm2 activation (p53 acts as pro-apoptotic by stimulating cytochrome c release from mitochondria via Bad/Bax) leading to a diminished cytochrome c release through inhibition of Bad/Bax functioning. Additionally, EPO has been shown to enhance the antioxidant defense mechanisms, which are possible after unbounding of NFk-B from its inactive complex, which in turn induces transcription of p53, x-lynked (xIAP) and cellular (cIAP) inhibitors of apoptosis, superoxide dismutase and anti-apoptotic genes (Bcl-2 and Bcl-xL). Nuclear transcription of Bcl-2 and Bcl-xL is also possible via the STAT-5 pathway induced by JAK2 phosphorylation. Binding of EPO to its receptor (EPOR) on the endothelial cells leads to phosphorylation of JAK2, which activates PI3-K/AKT pathway, causing endothelial nitric oxide (NO) synthase phosphorylation; then increasing NO production resulting in cerebral vasodilation. Finally, EPO also induces Ras-Raf pathway, activating MAPK leading to phosphorylation of ERK-1/2 inducing the transcription of anti-apoptotic genes.
Paper: Erythropoietin Neuroprotection with Traumatic Brain Injury. Lucido L. Ponce, et al. Pathophysiology. ;20(1):31-38. PMC3390457, F1
Pathway figure: Neuroprotective signaling pathways employed by Erythropoietin
